Fosb (MGI:MGI:95575)
Organism: Mus musculus
Type: Gene Ontology causal activity model

Annotated activities:
- Fosb has DNA binding [direct assay: PMID 12220541]
- Fosb acts causally upstream of or within cellular response to calcium ion (occurs in keratinocyte; occurs in epidermis) [direct assay: PMID 19303854]